UDP-glucuronosyltransferase 2B7 (UGT2B7, UniProt P16662)

Organism: Homo sapiens
EC: 2.4.1.17

Function:
UDPGT is of major importance in the conjugation and subsequent elimination of potentially toxic xenobiotics and endogenous compounds. Its unique specificity for 3,4-catechol estrogens and estriol suggests it may play an important role in regulating the level and activity of these potent and active estrogen metabolites. Is also active with androsterone, hyodeoxycholic acid and tetrachlorocatechol (in vitro).

Reactions catalysed:
Morphine + Uridine diphosphate glucuronic acid => Morphine-3-glucuronide + Uridine 5'-diphosphate
Morphine + Uridine diphosphate glucuronic acid => Morphine-6-glucuronide + Uridine 5'-diphosphate
Codeine + Uridine diphosphate glucuronic acid => Codeine-6-glucuronide + Uridine 5'-diphosphate
Ibuprofen + Uridine diphosphate glucuronic acid => Ibuprofen glucuronide + Uridine 5'-diphosphate
O-Desmethyltramadol + Uridine diphosphate glucuronic acid => O-Desmethyltramadol glucuronide + Uridine 5'-diphosphate
Mycophenolic acid + Uridine diphosphate glucuronic acid => Mycophenolic acid O-acyl-glucuronide + Uridine 5'-diphosphate
Dihydroartemisinin (DHA) + Uridine diphosphate glucuronic acid => Dihydroartemisinin glucuronide  + Uridine 5'-diphosphate
4-Hydroxytamoxifen + Uridine diphosphate glucuronic acid => 4-Hydroxytamoxifen-O-glucuronide + Uridine 5'-diphosphate
Endoxifen + Uridine diphosphate glucuronic acid => Endoxifen O-glucuronide + Uridine 5'-diphosphate
Valproic acid + Uridine diphosphate glucuronic acid => Valproic acid glucuronide + Uridine 5'-diphosphate
Losartan + Uridine diphosphate glucuronic acid => Beta-glucuronidase + Hydrogen Ion + Uridine 5'-diphosphate
Zidovudine + Uridine diphosphate glucuronic acid => Zidovudine glucuronide + Hydrogen Ion + Uridine 5'-diphosphate